Regulon: ArgR regulon
Species: Geobacillus kaustophilus HTA426
Database: RegPrecise 3
Biological process: Arginine biosynthesis; Arginine degradation
Effector: Arginine
Regulator family: ArgR
Regulator locus tag: GK2390
Regulog: ArgR - Bacillales
Regulator type: Transcription factor
Regulation mode: repressor (activator)
Size: 10 genes in 3 operons
Method: comparative genomics reconstruction; positions are relative to the first gene's start codon

Regulated operons:
Operon argG-argH
  Site: TTGAATATTTATTTAT at -54 (score 4.6)
  argG (GK2757): Argininosuccinate synthase (EC 6.3.4.5)
  argH (GK2756): Argininosuccinate lyase (EC 4.3.2.1)
Operon Aflv_0223
  Sites: TTGTATATTTATAAAT at -47 (score 4.8); ATTTATAAATATACAA at -41 (score 4.8)
  Aflv_0223 (GK3284): Acetyltransferase, GNAT family (EC 2.3.1.-)
Operon argC-argJ-argB-argD-carA-carB-argF
  Sites: ATTATTAAATATACAT at -82 (score 4.4); CTTAATTTTTATTCTT at -73 (score 4.4); ATTCTTGTTTATGCAT at -63 (score 4.2); TTTTATTTTTATACAG at -62 (score 4.4)
  argC (GK0790): N-acetyl-gamma-glutamyl-phosphate reductase (EC 1.2.1.38)
  argJ (GK0791): Glutamate N-acetyltransferase (EC 2.3.1.35) / N-acetylglutamate synthase (EC 2.3.1.1)
  argB (GK0792): Acetylglutamate kinase (EC 2.7.2.8)
  argD (GK0793): Acetylornithine aminotransferase (EC 2.6.1.11)
  carA (GK0794): Carbamoyl-phosphate synthase small chain (EC 6.3.5.5)
  carB (GK0795): Carbamoyl-phosphate synthase large chain (EC 6.3.5.5)
  argF (GK0796): Ornithine carbamoyltransferase (EC 2.1.3.3)
